Rifampin
Poeciliopsis lucida, Comparative Toxicogenomics Database, MeSH D012293

Rifampin results in decreased activity of protein:
- CYP1A (PMID 23064032)

Rifampin results in increased activity of protein:
- CYP1A (PMID 23064032)
